A compound

Properties
  Formula: C8H15NO
  Exact mass: 141.1154
  Mol weight: 141.21

Reactions
  4-(1-Methyl-2-pyrrolidinyl)-3-oxobutanoate <=> this compound + CO2 (R06732)

Pathways
  Tropane, piperidine and pyridine alkaloid biosynthesis (map00960)
  Biosynthesis of alkaloids derived from ornithine, lysine and nicotinic acid (map01064)
  Metabolic pathways (map01100)
  Biosynthesis of secondary metabolites (map01110)

Classification
  Phytochemical compounds > Alkaloids > Alkaloids derived from ornithine > Pyrrolidine alkaloids

Name of this compound: Hygrine
KEGG compound C06179
Also called: (+)-Hygrine

Cross-references
  CAS: 496-49-1
  PubChem: 8430
  ChEBI: 46750
  KNApSAcK: C00002046
  J-GLOBAL: J6.093C
